# The Transmembrane Protein-26 (TMEM26) Family (TC 9.B.422)

Transporter Classification Database family. Class 9: Incompletely Characterized Transport Systems; subclass 9.B: Putative transport proteins. 11 transport systems.

9.B.422.1.1  Transmembrane protein TMEM26 of 368 aas and possibly 9 or 12 TMSs in a possible 3 + 3 + 3 or (less likely) 3 + 3 + 3 + 3 TMS arrangement. Members of this family play roles in beige adipocyte formation in overweight animals (Rachid et al. 2018), and may target obesity by influencing fat oxidation and thermogenesis (Liu et al. 2019). Its gene expression is influenced by emodin (Cheng et al. 2021) and activated by flavan-3-ols (Ishii et al. 2021).
Example: TMEM26 of Homo sapiens
Protein: TMEM26 (Q6ZUK4) - Transmembrane protein 26 - Homo sapiens (Human) - 5 TMS - Membrane / Multi-pass membrane protein

9.B.422.1.2  Uncharacterized protein of 385 aas and 9 TMSs in a 3 + 3 + 3 TMS arrangement.
Example: UP of Adineta ricciae
Protein: CAF1127557.1 - unnamed protein product - Adineta ricciae - 6 TMS

9.B.422.1.3  Uncharacterized protein of 452 aas and possibly 6 or 9 TMSs in a 3 + 3 or 3 + 3 + 3 TMS arrangement.
Example: UP of Orbicella faveolata
Protein: XP_020613474.1 - uncharacterized protein LOC110051740 - Orbicella faveolata - 4 TMS

9.B.422.1.4  TMEM26 of 505 aas and 4 C-terminal TMSs, which is where there is sequence similarity with other members of the family. Clonorchis sinensis (family Opisthorchiidae) is an important foodborne parasite that has a major socioeconomic impact on ~35 million people predominantly in China, Vietnam, Korea and the Russian Far East. In humans, infection with C. sinensis causes clonorchiasis, a complex hepatobiliary disease that can induce cholangiocarcinoma, a malignant cancer of the bile ducts (Wang et al. 2018).
Example: TMEM26 of Clonorchis sinensis
Protein: KAG5443886.1 - Transmembrane protein 26 - Clonorchis sinensis - 4 TMS

9.B.422.1.5  Uncharacterized protein of 291 aas and 6 TMSs, 3 N-terminal and 3 C-terminal with a large central hydrophilic region.
Example: UP of Dibothriocephalus latus
Protein: VDN16159.1 - unnamed protein product - Dibothriocephalus latus - 3 TMS

9.B.422.1.6  Uncharacterized protein of 364 aas and 7 - 9 TMSs in a possible 2 + 3 + 3 TMS arrangement.
Example: UP of Adineta ricciae
Protein: CAF0990446.1 - unnamed protein product - Adineta ricciae - 7 TMS

9.B.422.1.7  Uncharacterized protein of 642 aas and 6 TMSs, 3 N-terminal and 3 C-terminal, separated by a large hydrophilic loop.
Example: UP of Nematostella vectensis (starlet sea anemone)
Protein: EDO45808.1 - predicted protein - Nematostella vectensis - 3 TMS

9.B.422.1.8  Uncharacterized protein of 358 aas and 5 TMSs in a 3 + 2 TMS arrangement. This proteins shows some similarity to members of TC# 1.A.82.
Example: UP of Nematostella vectensis (starlet sea anemone)
Protein: XP_032218266.1 - uncharacterized protein LOC5517945 isoform X1 - Nematostella vectensis - 5 TMS

9.B.422.1.9  Uncharacterized protein of 316 aas and 7 TMSs in a possible 2 + 5 TMS arrangement.
Example: UP of Rotaria sordida
Protein: CAF1434434.1 - unnamed protein product - Rotaria sordida - 5 TMS

9.B.422.1.10  TMEM26 isoform X1, of 477 aas and ~ 9 - 10 TMSs in a 3 + 6 or 7 TMS arrangement.
Example: TMEM26 of Mizuhopecten yessoensis
Protein: XP_021346624.1 - transmembrane protein 26-like isoform X1 - Mizuhopecten yessoensis - 9 TMS

9.B.422.1.11  Uncharacterized protein of 314 aas and 8 or 9 TMSs in a 3 + 3 + 2 or 3 TMS arrangement.
Example: UP of Helobdella robusta
Protein: XP_009021174.1 - hypothetical protein HELRODRAFT_192515 - Helobdella robusta - 6 TMS